Bumetanide
Sus scrofa, Comparative Toxicogenomics Database, MeSH D002034

Effects on cell and tissue processes:
- Bumetanide inhibits the reaction [PRL protein results in increased transepithelial transport], in Endometrium, Epithelial Cells, Cells, Cultured (PMID 18492821)
- Bumetanide inhibits the reaction [[PRL protein results in increased transepithelial transport] which results in increased transport of Anions], in Endometrium, Epithelial Cells, Cells, Cultured (PMID 18492821)
- Bumetanide results in decreased transepithelial transport, in Endometrium, Epithelial Cells, Cells, Cultured (PMID 18492821)
- [Bumetanide results in decreased transepithelial transport] which results in decreased transport of Anions, in Endometrium, Epithelial Cells, Cells, Cultured (PMID 18492821)
